L-asparagine (Homo sapiens): relations recorded in Recon X
The pairs below are inferred automatically from reactions and complexes. Any citations are for those, not for the pair itself.

L-asparagine is produced from Apotransferrin [PMID 17466261]; L-aspartate(1-) [PMID 2564390, 2886907]; L-glutamine [PMID 2564390, 2886907]; Prothrombin [PMID 17466261]; apo-[acyl-carrier protein] [PMID 17466261]; coenzyme A(4-) [PMID 12459178, 12594532].
L-asparagine is used to produce Apotransferrin [PMID 911815, 10049700, 10574970, 11389679, 11557028, 11564694 and 4 more]; L-aspartate(1-) [PMID 4311065, 4894450, 11984834]; Prothrombin [PMID 911815, 10049700, 10574970, 11389679, 11557028, 11564694 and 4 more]; adenosine 5'-monophosphate [PMID 911815, 1874447, 1998498, 2176490, 2785919, 3170595 and 23 more]; ammonium [PMID 4311065, 4894450, 11984834]; apo-[acyl-carrier protein] [PMID 911815, 10049700, 10574970, 11389679, 11557028, 11564694 and 4 more]; coenzyme A(4-) [PMID 12459178, 12594532]; thioredoxin dithiol [PMID 1874447, 1998498, 2176490, 2785919, 3170595, 10591208 and 8 more].
L-asparagine reacts with L-alanine [PMID 911815, 1874447, 1998498, 2176490, 2785919, 3170595 and 23 more]; L-argininium(1+) [PMID 911815, 8602861, 8661012, 10049700, 10395894, 10574970 and 15 more]; L-aspartate(1-) [PMID 911815, 1874447, 1998498, 2176490, 2785919, 3170595 and 23 more]; L-cysteine [PMID 911815, 1874447, 1998498, 2176490, 2785919, 3170595 and 23 more]; L-glutamate(1-) [PMID 911815, 1874447, 1998498, 2176490, 2785919, 3170595 and 23 more]; L-glutamine [PMID 911815, 1874447, 1998498, 2176490, 2785919, 3170595 and 23 more]; L-histidine [PMID 911815, 1874447, 1998498, 2176490, 2785919, 3170595 and 23 more]; L-isoleucine [PMID 911815, 1874447, 1998498, 2176490, 2785919, 3170595 and 23 more]; L-leucine [PMID 911815, 1874447, 1998498, 2176490, 2785919, 3170595 and 23 more]; L-lysinium(1+) [PMID 911815, 1874447, 1998498, 2176490, 2785919, 3170595 and 23 more]; L-methionine [PMID 911815, 1874447, 1998498, 2176490, 2785919, 3170595 and 23 more]; L-phenylalanine [PMID 911815, 1874447, 1998498, 2176490, 2785919, 3170595 and 23 more]; L-proline [PMID 911815, 1874447, 1998498, 2176490, 2785919, 3170595 and 23 more]; L-serine [PMID 911815, 1874447, 1998498, 2176490, 2785919, 3170595 and 23 more]; L-threonine [PMID 911815, 1874447, 1998498, 2176490, 2785919, 3170595 and 23 more]; L-tryptophan [PMID 911815, 1874447, 1998498, 2176490, 2785919, 3170595 and 23 more]; L-tyrosine [PMID 911815, 1874447, 1998498, 2176490, 2785919, 3170595 and 23 more]; L-valine [PMID 911815, 1874447, 1998498, 2176490, 2785919, 3170595 and 23 more]; acetate [PMID 8252036, 10837925]; acetyl-CoA(4-) [PMID 12459178, 12594532]; glycine [PMID 911815, 1874447, 1998498, 2176490, 2785919, 3170595 and 23 more].